MNXR144773: lactate oxidation

Reaction: ubiquinol-2 (MNXM13204) + pyruvate (MNXM23) = (S)-lactate (MNXM1371363) + ubiquinone-2 (MNXM723089)
Mass and charge balanced.
Compounds:
- ubiquinol-2 (MNXM13204; chebi:167578), C19H28O4, charge 0, SMILES COC1=C(O)C(C)=C(C/C=C(\C)CCC=C(C)C)C(O)=C1OC
- pyruvate (MNXM23; chebi:15361), C3H3O3, charge -1, SMILES CC(=O)C(=O)[O-]
- (S)-lactate (MNXM1371363; chebi:16651), C3H5O3, charge -1, SMILES C[C@H](O)C(=O)[O-]
- ubiquinone-2 (MNXM723089; chebi:46372), C19H26O4, charge 0, SMILES COC1=C(OC)C(=O)C(C/C=C(\C)CCC=C(C)C)=C(C)C1=O

The same reaction in each source database:
- ModelSEED rxn12294 (lactate oxidation): L-Lactate + Q = Pyruvate + QH2
